OptFlux repository model iVW583: Nicotinate and nicotinamide metabolism
Organism: an organism that the file does not name
10 reactions and 9 genes.

1. NAD kinase, EC 2.7.1.23
   ATP + NAD → ADP + NADP  (cytoplasm)
   Genes: Contig1778.orf2

2. nicotinate-nucleotide adenylyltransferase, EC 2.7.7.18
   ATP + NICAM → NAD + PPI  (cytoplasm)
   Genes: Contig1960.orf4

3. NAD(P)+ transhydrogenase (B-specific), EC 1.6.1.1
   NAD + NADPH ⇌ NADH + NADP  (cytoplasm)
   Genes: Contig915.orf1

4. NAD(P)+ transhydrogenase (B-specific), EC 1.6.1.1
   NAD + NADPH ⇌ NADH + NADP  (cytoplasm)
   Genes: Contig1022.orf2

5. NAD(P)+ transhydrogenase (B-specific), EC 1.6.1.1
   NAD + NADPH ⇌ NADH + NADP  (cytoplasm)
   Genes: Contig1748.orf5

6. NAD(P)+ transhydrogenase (B-specific), EC 1.6.1.1
   NAD + NADPH ⇌ NADH + NADP  (cytoplasm)
   Genes: Contig2121.orf17

7. L-aspartate oxidase, EC 1.4.3.16
   ASP + O2 → H2O2 + ISUCC  (cytoplasm)
   Genes: G_0034

8. quinolinate synthase, EC 4.1.99.-
   ISUCC + T3P2 → PI + QA  (cytoplasm)
   Genes: G_0035

9. nicotinate-nucleotide diphosphorylase, EC 2.4.2.19
   PRPP + QA → CO2 + NAMN + PPI  (cytoplasm)
   Genes: Contig1460.orf2

10. nicotinate-nucleotide adenylyltransferase, EC 2.7.7.18
   ATP + NAMN → NAAD + PPI  (cytoplasm)
   Genes: Contig1960.orf4

Genes: Contig1460.orf2, Contig1778.orf2, Contig1960.orf4, Contig915.orf1, Contig1022.orf2, Contig1748.orf5, Contig2121.orf17, G_0034, G_0035